Isopentenyl diphosphate biosynthesis via mevalonate pathway in Thermoplasma acidophilum (strain ATCC 25905 / DSM 1728 / JCM 9062 / NBRC 15155 / AMRC-C165)

Class: Isoprenoid biosynthesis

Member: Mevalonate-3-phosphate 5-kinase, gene Ta0762, UniProt Q9HK44, EC 2.7.1.186
  (R)-3-phosphomevalonate + ATP = (R)-3,5-bisphosphomevalonate + ADP + H(+) [RHEA:42888] PMID:24914732
  Function: Phosphorylates mevalonate 3-phosphate to form mevalonate 3,5-bisphosphate. Functions in an alternative mevalonate pathway, only present in extreme acidophiles of the Thermoplasmatales order, which passes through mevalonate 3-phosphate rather than mevalonate 5-phosphate.
  Evidence for the pathway: experimental (PMID:24914732, PMID:28004831)
Member: Mevalonate 3,5-bisphosphate decarboxylase, gene Ta0893, UniProt Q9HJS1, EC 4.1.1.110
  (R)-3,5-bisphosphomevalonate + H(+) = isopentenyl phosphate + CO2 + phosphate [RHEA:56500] PMID:28004831
  Function: Catalyzes the ATP-independent decarboxylation of (R)-mevalonate 3,5-bisphosphate to isopentenyl phosphate. Functions in an alternative mevalonate pathway, only present in extreme acidophiles of the Thermoplasmatales order, which passes through mevalonate 3-phosphate rather than mevalonate 5-phosphate.
  Evidence for the pathway: curator inference (PMID:28004831)
Member: Mevalonate 3-kinase, gene Ta1305, UniProt Q9HIN1, EC 2.7.1.185
  (R)-mevalonate + ATP = (R)-3-phosphomevalonate + ADP + H(+) [RHEA:42884] PMID:24755225, PMID:24914732
  Evidence for the pathway: experimental (PMID:24755225, PMID:24914732)
